Reconstruction of ethanol production pathways in T
A thermostable Cas9-based genome editing system for thermophilic acetogenic bacterium Thermoanaerobacter kivui. Yilin Le, et al. Appl Environ Microbiol. 2025 Oct;91(10). PMC12542768, F4

Reconstruction of ethanol production pathways in T. kivui via thermostable Cas9-based adhE gene integration. The T. ethanolicus JW200-derived adhE gene was integrated into the T. kivui genome to engineer a metabolic pathway for ethanol production from acetyl-CoA. CoFeSP, corrinoid/FeS protein; Ech, energy-converting hydrogenase; MetFV, methylene-THF reductase; THF, tetrahydrofolic acid
